Pathway: S-adenosyl-L-methionine biosynthesis
Organism: Desulfosudis oleivorans (strain DSM 6200 / JCM 39069 / Hxd3) (Desulfococcus oleovorans)

Class: Amino-acid biosynthesis

Sub-pathway: S-adenosyl-L-methionine from L-methionine
Step 1 of 1: S-adenosylmethionine synthase, gene metK (Dole_2850), UniProt A8ZYC8, EC 2.5.1.6
  L-methionine + ATP + H2O = S-adenosyl-L-methionine + phosphate + diphosphate [RHEA:21080]
  Cofactors: Mg(2+), K(+)
  Location: Cytoplasm
  Function: Catalyzes the formation of S-adenosylmethionine (AdoMet) from methionine and ATP. The overall synthetic reaction is composed of two sequential steps, AdoMet formation and the subsequent tripolyphosphate hydrolysis which occurs prior to release of AdoMet from the enzyme.
  Evidence for the pathway: by sequence model
